Reaction: senecionine (MNXM3358) = 2 L-isoleucine (MNXM728337) + Retronecine (MNXM7739)
Not balanced or not checked.
Compounds:
- senecionine (MNXM3358; chebi:77617), C18H26NO5, charge 1, SMILES C/C=C1/C[C@@H](C)[C@@](C)(O)C(=O)OCC2=CC[NH+]3CC[C@@H](OC1=O)[C@@H]23
- L-isoleucine (MNXM728337; chebi:58045), C6H13NO2, charge 0, SMILES CC[C@H](C)[C@H]([NH3+])C(=O)[O-]
- Retronecine (MNXM7739; chebi:8821), C8H13NO2, charge 0, SMILES OCC1=CCN2CC[C@@H](O)[C@@H]12

The same reaction in each source database:
- KEGG: Retronecine + 2 L-Isoleucine <=> Senecionine
- ModelSEED: 2 L-Isoleucine + Retronecine = Senecionine

Names: R06726

Source identifiers: KEGG R06726, ModelSEED rxn04557
MetaNetX MNXR110486
